A biochemical reaction

Equation
Dimethylallyl diphosphate + Leachianone G <=> Diphosphate + Sophoraflavanone G

Compounds
* Diphosphate (C00013, H4P2O7)
* Dimethylallyl diphosphate (C00235, C5H12O7P2)
* Leachianone G (C18024, C20H20O6)
* Sophoraflavanone G (C18053, C25H28O6)

Substrate-product pairs
* Leachianone G / Sophoraflavanone G (RC02386)

This reaction is dimethylallyl-diphosphate:leachianone-G 2''-dimethylallyltransferase.
KEGG reaction R08952

Enzymes
* leachianone-G 2''-dimethylallyltransferase (EC 2.5.1.71)

Cross-references
* RHEA: 10855
